Hierarchy: Reaction Class (part 6 of 6)
KEGG BRITE hierarchy br08204

[4. Lyase reactions]
    4.2.1.42
      RC00543
    4.2.1.43
      RC00429
    4.2.1.44
      RC00782
    4.2.1.45
      RC00402
    4.2.1.46
      RC00402
    4.2.1.47
      RC00402
    4.2.1.48
      RC00553
    4.2.1.49
      RC00804
    4.2.1.50
      RC00164
      RC00591
    4.2.1.51
      RC00360
    4.2.1.53
      RC00785
    4.2.1.54
      RC00818
    4.2.1.55
      RC00831
    4.2.1.56
      RC00730
    4.2.1.57
      RC00941
    4.2.1.59
      RC00770
      RC00831
      RC01095
    4.2.1.62
      RC00973
    4.2.1.65
      RC00483
    4.2.1.66
      RC03108
    4.2.1.67
      RC00543
    4.2.1.68
      RC00543
    4.2.1.69
      RC00381
    4.2.1.70
      RC00432
      RC00433
    4.2.1.73
      RC02134
    4.2.1.74
      RC00770
      RC01095
    4.2.1.75
      RC01861
    4.2.1.76
      RC00402
    4.2.1.77
      RC01139
    4.2.1.79
      RC01152
    4.2.1.80
      RC00750
      RC01213
      RC01320
    4.2.1.81
      RC01382
    4.2.1.82
      RC00543
    4.2.1.83
      RC00498
    4.2.1.84
      RC00483
      RC00792
      RC01345
      RC01432
    4.2.1.85
      RC00843
    4.2.1.87
      RC00913
    4.2.1.88
      RC00807
      RC00914
    4.2.1.90
      RC00543
    4.2.1.91
      RC00360
    4.2.1.92
      RC02105
    4.2.1.93
      RC01058
    4.2.1.94
      RC00803
    4.2.1.95
      RC00966
    4.2.1.96
      RC01208
    4.2.1.97
      RC00966
    4.2.1.98
      RC01093
    4.2.1.99
      RC01153
    4.2.1.100
      RC03168
    4.2.1.103
      RC01467
    4.2.1.104
      RC00952
    4.2.1.105
      RC01632
    4.2.1.106
      RC02072
    4.2.1.107
      RC01217
    4.2.1.108
      RC01729
    4.2.1.109
      RC01939
    4.2.1.110
      RC01448
      RC02607
      RC02608
    4.2.1.111
      RC01448
    4.2.1.112
      RC01346
    4.2.1.113
      RC01053
    4.2.1.114
      RC00497
      RC00498
      RC00618
    4.2.1.115
      RC02609
    4.2.1.116
      RC00834
    4.2.1.117
      RC01152
    4.2.1.118
      RC00568
    4.2.1.119
      RC00770
      RC01095
    4.2.1.120
      RC03277
    4.2.1.121
      RC02103
    4.2.1.122
      RC00209
      RC00210
    4.2.1.123
      RC01579
    4.2.1.124
      RC02640
    4.2.1.125
      RC02611
    4.2.1.126
      RC00397
      RC00746
    4.2.1.127
      RC02836
    4.2.1.128
      RC02627
    4.2.1.129
      RC01850
    4.2.1.130
      RC02658
    4.2.1.131
      RC00966
    4.2.1.132
      RC02676
    4.2.1.133
      RC02988
    4.2.1.134
      RC01095
    4.2.1.135
      RC00402
    4.2.1.136
      RC01058
    4.2.1.137
      RC03098
    4.2.1.138
      RC02666
    4.2.1.139
      RC02041
    4.2.1.140
      RC00543
    4.2.1.141
      RC00429
    4.2.1.142
      RC03157
    4.2.1.143
      RC03146
    4.2.1.144
      RC02678
    4.2.1.145
      RC02492
    4.2.1.146
      RC00543
    4.2.1.147
      RC01583
      RC01795
    4.2.1.148
      RC01984
    4.2.1.149
      RC01095
    4.2.1.150
      RC00831
    4.2.1.151
      RC03232
    4.2.1.152
      RC03573
    4.2.1.153
      RC02479
    4.2.1.154
      RC01656
    4.2.1.155
      RC00004
      RC00014
      RC01775
      RC03306
      RC03307
      RC03311
      RC03312
      RC03313
    4.2.1.156
      RC00543
    4.2.1.157
      RC03344
    4.2.1.158
      RC00543
    4.2.1.159
      RC00782
      RC01448
      RC02365
    4.2.1.160
      RC03343
    4.2.1.161
      RC00966
    4.2.1.162
      RC00543
    4.2.1.164
      RC00704
    4.2.1.165
      RC02412
    4.2.1.166
      RC00497
    4.2.1.168
      RC00230
    4.2.1.169
      RC02412
    4.2.1.170
      RC00497
    4.2.1.171
      RC01139
    4.2.1.172
      RC03501
    4.2.1.173
      RC02988
    4.2.1.174
      RC03502
    4.2.1.177
      RC00429
    4.2.1.179
      RC00974
    4.2.1.180
      RC01435
    4.2.1.182
      RC03563
    4.2.1.186
      RC00002
    4.2.1.-
      RC00154
      RC00230
      RC00497
      RC00498
      RC00730
      RC00770
      RC00831
      RC00834
      RC00924
      RC00936
      RC01032
      RC01095
      RC01217
      RC01435
      RC01448
      RC01615
      RC01694
      RC02011
      RC02034
      RC02347
      RC02458
      RC02485
      RC02496
      RC02546
      RC02547
      RC02595
      RC02712
      RC03118
      RC03398
      RC03597
      RC03599
  4.2.2 Acting on polysaccharides
    4.2.2.1
      RC00722
    4.2.2.2
      RC00049
      RC00705
    4.2.2.6
      RC02124
      RC02427
    4.2.2.9
      RC00049
      RC00705
  4.2.3 Acting on phosphates
    4.2.3.1
      RC00017
      RC00526
    4.2.3.2
      RC00369
    4.2.3.3
      RC00424
    4.2.3.4
      RC00847
    4.2.3.5
      RC00586
    4.2.3.6
      RC00690
    4.2.3.7
      RC00689
    4.2.3.8
      RC00641
    4.2.3.9
      RC00691
    4.2.3.10
      RC00634
    4.2.3.11
      RC00635
    4.2.3.12
      RC01117
    4.2.3.13
      RC02772
    4.2.3.15
      RC00637
    4.2.3.16
      RC02771
    4.2.3.17
      RC01567
    4.2.3.18
      RC01495
    4.2.3.19
      RC01263
    4.2.3.20
      RC02771
    4.2.3.21
      RC01547
    4.2.3.22
      RC01832
      RC02159
      RC02183
    4.2.3.23
      RC02586
    4.2.3.24
      RC02778
    4.2.3.25
      RC01821
    4.2.3.26
      RC01821
    4.2.3.27
      RC00637
    4.2.3.28
      RC02437
    4.2.3.29
      RC01494
    4.2.3.30
      RC01494
    4.2.3.31
      RC02599
    4.2.3.32
      RC01496
      RC01498
    4.2.3.33
      RC02435
    4.2.3.34
      RC02057
    4.2.3.35
      RC02434
    4.2.3.36
      RC00637
    4.2.3.37
      RC01833
    4.2.3.38
      RC02784
    4.2.3.39
      RC02443
    4.2.3.40
      RC02777
    4.2.3.41
      RC02601
    4.2.3.42
      RC02056
    4.2.3.43
      RC02781
    4.2.3.44
      RC02434
    4.2.3.45
      RC02602
    4.2.3.46
      RC02338
    4.2.3.47
      RC00637
    4.2.3.48
      RC01821
    4.2.3.49
      RC01821
    4.2.3.50
      RC02578
    4.2.3.51
      RC02425
    4.2.3.53
      RC02579
    4.2.3.54
      RC02577
    4.2.3.55
      RC02771
    4.2.3.56
      RC02184
    4.2.3.57
      RC02179
    4.2.3.58
      RC02181
    4.2.3.59
      RC02585
    4.2.3.60
      RC02587
    4.2.3.61
      RC00691
    4.2.3.62
      RC02580
    4.2.3.63
      RC02782
    4.2.3.64
      RC02783
    4.2.3.65
      RC02557
    4.2.3.66
      RC02182
    4.2.3.67
      RC02589
      RC02594
    4.2.3.68
      RC02558
    4.2.3.69
      RC02581
    4.2.3.70
      RC02591
    4.2.3.71
      RC01820
    4.2.3.72
      RC02576
    4.2.3.73
      RC02337
    4.2.3.74
      RC02592
    4.2.3.75
      RC02425
    4.2.3.76
      RC02583
    4.2.3.77
      RC02425
    4.2.3.78
      RC03207
    4.2.3.79
      RC03208
    4.2.3.80
      RC03262
    4.2.3.81
      RC02577
    4.2.3.82
      RC02578
    4.2.3.83
      RC03263
    4.2.3.84
      RC02656
    4.2.3.85
      RC02655
    4.2.3.86
      RC02696
    4.2.3.87
      RC02697
    4.2.3.88
      RC02699
    4.2.3.89
      RC02179
    4.2.3.90
      RC02696
    4.2.3.91
      RC02700
    4.2.3.92
      RC02785
    4.2.3.93
      RC02698
    4.2.3.94
      RC02786
    4.2.3.95
      RC02787
    4.2.3.96
      RC02703
    4.2.3.97
      RC02772
    4.2.3.98
      RC02788
    4.2.3.99
      RC02338
    4.2.3.100
      RC00641
    4.2.3.101
      RC02705
    4.2.3.102
      RC02705
    4.2.3.103
      RC02706
    4.2.3.104
      RC02180
    4.2.3.105
      RC02760
    4.2.3.106
      RC02338
    4.2.3.107
      RC02789
    4.2.3.108
      RC01512
      RC02762
      RC02773
    4.2.3.109
      RC02763
    4.2.3.110
      RC02763
    4.2.3.111
      RC02773
    4.2.3.112
      RC02773
    4.2.3.113
      RC02777
    4.2.3.114
      RC02790
    4.2.3.115
      RC02791
    4.2.3.116
      RC02304
    4.2.3.117
      RC02304
    4.2.3.118
      RC02765
    4.2.3.119
      RC01465
    4.2.3.120
      RC01466
    4.2.3.121
      RC01465
    4.2.3.122
      RC01466
    4.2.3.123
      RC02767
    4.2.3.124
      RC02334
    4.2.3.125
      RC02990
    4.2.3.126
      RC02785
    4.2.3.127
      RC02991
    4.2.3.128
      RC02992
    4.2.3.129
      RC02993
    4.2.3.130
      RC02994
    4.2.3.131
      RC03205
    4.2.3.132
      RC01497
    4.2.3.133
      RC03204
    4.2.3.134
      RC03099
    4.2.3.135
      RC03100
    4.2.3.136
      RC03101
    4.2.3.137
      RC02179
    4.2.3.138
      RC03102
    4.2.3.139
      RC03103
    4.2.3.140
      RC02338
    4.2.3.141
      RC01821
    4.2.3.142
      RC03106
    4.2.3.143
      RC03163
    4.2.3.144
      RC01821
    4.2.3.145
      RC03271
    4.2.3.146
      RC03272
    4.2.3.147
      RC01494
    4.2.3.148
      RC01820
    4.2.3.149
      RC03300
    4.2.3.150
      RC02586
    4.2.3.151
      RC03301
    4.2.3.152
      RC03308
    4.2.3.153
      RC03315
    4.2.3.154
      RC03414
    4.2.3.155
      RC03415
    4.2.3.156
      RC03432
    4.2.3.188
      RC00637
    4.2.3.189
      RC03503
    4.2.3.190
      RC03503
    4.2.3.192
      RC00637
    4.2.3.193
      RC02338
    4.2.3.194
      RC02590
    4.2.3.-
      RC02304
  4.2.99 Other carbon-oxygen lyases
    4.2.99.12
      RC00499
      RC00500
    4.2.99.20
      RC02148
      RC02475
    4.2.99.21
      RC01549
      RC02148
    4.2.99.22
      RC00041
      RC03164
    4.2.99.23
      RC00041
      RC03164
    4.2.99.24
      RC00523
      RC01956
4.3 Carbon-nitrogen lyases
  4.3.1 Ammonia-lyases
    4.3.1.1
      RC00316
      RC02799
    4.3.1.2
      RC00979
    4.3.1.3
      RC00361
    4.3.1.4
      RC00688
    4.3.1.6
      RC00835
    4.3.1.7
      RC00370
    4.3.1.9
      RC00544
      RC03273
      RC03274
      RC03275
    4.3.1.10
      RC00324
    4.3.1.12
      RC00354
    4.3.1.13
      RC01182
    4.3.1.14
      RC00833
    4.3.1.15
      RC01176
      RC02600
    4.3.1.16
      RC02449
    4.3.1.17
      RC00025
      RC00331
      RC02600
      RC03354
      RC03355
    4.3.1.18
      RC00025
      RC02600
    4.3.1.19
      RC00025
      RC00418
      RC02600
      RC03275
      RC03356
    4.3.1.20
      RC00025
      RC02449
    4.3.1.22
      RC02368
    4.3.1.23
      RC00361
    4.3.1.24
      RC00361
    4.3.1.25
      RC00361
    4.3.1.27
      RC02449
    4.3.1.28
      RC00354
    4.3.1.29
      RC00544
    4.3.1.30
      RC02360
    4.3.1.31
      RC00361
    4.3.1.32
      RC03533
  4.3.2 Amidine-lyases
    4.3.2.1
      RC00445
      RC00447
    4.3.2.2
      RC00379
      RC00444
      RC00445
    4.3.2.3
      RC00153
      RC00379
    4.3.2.4
      RC00294
    4.3.2.5
      RC00153
      RC00379
    4.3.2.6
      RC00096
      RC00777
    4.3.2.7
      RC00064
      RC00777
    4.3.2.8
      RC00096
      RC00777
    4.3.2.9
      RC00064
      RC00777
    4.3.2.10
      RC00010
      RC01190
      RC01943
      RC02798
  4.3.3 Amine-lyases
    4.3.3.1
      RC00440
      RC01138
    4.3.3.5
      RC00318
      RC00611
    4.3.3.6
      RC00010
      RC01783
      RC02798
      RC03043
      RC03049
    4.3.3.7
      RC03062
      RC03063
    4.3.3.8
      RC01134
      RC03354
      RC03355
    4.3.3.-
      RC00053
      RC01347
      RC01348
      RC01349
      RC03602
  4.3.99 Other carbon-nitrogen lyases
    4.3.99.3
      RC02989
    4.3.99.4
      RC01842
      RC03107
    4.3.99.6
      RC00033
    4.3.99.7
      RC00033
4.4 Carbon-sulfur lyases
  4.4.1 Carbon-sulfur lyases (only sub-subclass identified to date)
    4.4.1.1
      RC00056
      RC00069
      RC00348
      RC00382
      RC00710
      RC01209
      RC01210
      RC01245
      RC02303
      RC02309
    4.4.1.2
      RC00487
      RC02310
      RC02814
    4.4.1.3
      RC00747
      RC00748
    4.4.1.4
      RC01020
      RC01539
    4.4.1.5
      RC00004
      RC00740
    4.4.1.9
      RC00793
      RC02874
    4.4.1.10
      RC02824
    4.4.1.11
      RC00196
      RC00348
      RC01209
      RC01210
      RC02309
    4.4.1.13
      RC00056
      RC00069
      RC00382
      RC00488
      RC00710
      RC00815
      RC01210
      RC01245
      RC02303
    4.4.1.14
      RC00021
      RC01124
    4.4.1.15
      RC00382
    4.4.1.16
      RC00961
    4.4.1.17
      RC00727
      RC02130
    4.4.1.19
      RC01799
    4.4.1.20
      RC00840
      RC00841
    4.4.1.21
      RC00069
      RC01929
    4.4.1.22
      RC00069
      RC01707
    4.4.1.23
      RC00069
      RC01464
      RC03507
    4.4.1.24
      RC01785
    4.4.1.25
      RC01784
    4.4.1.26
      RC00004
      RC03104
    4.4.1.28
      RC00382
    4.4.1.34
      RC03433
    4.4.1.35
      RC00710
      RC02303
    4.4.1.36
      RC01784
      RC03328
    4.4.1.37
      RC00004
      RC00043
      RC00070
      RC03225
      RC03525
    4.4.1.41
      RC03605
    4.4.1.42
      RC00021
    4.4.1.45
      RC00043
    4.4.1.46
      RC03354
      RC03355
    4.4.1.-
      RC00488
      RC02265
4.5 Carbon-halide lyases
  4.5.1 Carbon-halide lyases (only sub-subclass identified to date)
    4.5.1.1
      RC01173
    4.5.1.2
      RC00426
    4.5.1.3
      RC00337
    4.5.1.4
      RC00756
    4.5.1.5
      RC00069
      RC01047
    4.5.1.-
      RC01351
      RC01352
      RC01353
      RC01354
      RC03539
4.6 Phosphorus-oxygen lyases
  4.6.1 Phosphorus-oxygen lyases (only sub-subclass identified to date)
    4.6.1.1
      RC00295
    4.6.1.2
      RC00295
    4.6.1.6
      RC00295
    4.6.1.12
      RC00002
      RC01440
    4.6.1.13
      RC00017
      RC00425
      RC00915
    4.6.1.14
      RC00017
      RC00915
    4.6.1.15
      RC00002
      RC01782
    4.6.1.17
      RC03425
4.7 carbon-phosphorus lyases
  4.7.1 carbon-phosphorus lyases (only sub-subclass identified to date)
    4.7.1.1
      RC03078
      RC03079
4.8 Nitrogen-oxygen lyases
  4.8.1 Hydro-lyases
    4.8.1.2
      RC00791
    4.8.1.3
      RC01076
    4.8.1.4
      RC01076
4.98 ATP-independent chelatases
  4.98.1 Forming coordination complexes
    4.98.1.1
      RC01012
4.99 Other lyases
  4.99.1 Sole sub-subclass for lyases that do not belong in the other subclasses
    4.99.1.2
      RC02137
      RC02487
    4.99.1.3
      RC01012
    4.99.1.4
      RC01012
    4.99.1.9
      RC01012
    4.99.1.10
      RC01012
    4.99.1.11
      RC01012
    4.99.1.-
      RC01106

[5. Isomerase reactions]
5.1 Racemases and epimerases
  5.1.1 Acting on amino acids and derivatives
    5.1.1.1
      RC00285
    5.1.1.2
      RC00302
    5.1.1.3
      RC00302
    5.1.1.4
      RC00479
    5.1.1.5
      RC00302
    5.1.1.6
      RC00527
    5.1.1.7
      RC00302
    5.1.1.8
      RC00479
    5.1.1.9
      RC00302
    5.1.1.10
      RC00302
      RC00480
    5.1.1.11
      RC00302
    5.1.1.12
      RC00302
    5.1.1.13
      RC00302
    5.1.1.14
      RC00302
    5.1.1.15
      RC01718
    5.1.1.16
      RC02119
    5.1.1.17
      RC00302
    5.1.1.18
      RC00302
    5.1.1.19
      RC00302
    5.1.1.20
      RC03309
    5.1.1.21
      RC03345
    5.1.1.22
      RC03486
    5.1.1.23
      RC03309
    5.1.1.24
      RC00302
    5.1.1.25
      RC03309
  5.1.2 Acting on hydroxy acids and derivatives
    5.1.2.1
      RC00519
    5.1.2.2
      RC00998
    5.1.2.3
      RC00896
    5.1.2.4
      RC00813
    5.1.2.5
      RC00695
    5.1.2.6
      RC00695
    5.1.2.7
      RC00289
    5.1.2.-
      RC03084
  5.1.3 Acting on carbohydrates and derivatives
    5.1.3.1
      RC00540
    5.1.3.2
      RC00289
    5.1.3.3
      RC00563
    5.1.3.4
      RC01479
    5.1.3.5
      RC00528
    5.1.3.6
      RC00289
    5.1.3.7
      RC00289
    5.1.3.8
      RC00290
    5.1.3.9
      RC00290
    5.1.3.10
      RC00528
    5.1.3.11
      RC00289
    5.1.3.13
      RC01531
    5.1.3.14
      RC00005
      RC00078
      RC00288
      RC00290
    5.1.3.15
      RC00563
    5.1.3.16
      RC00289
    5.1.3.17
      RC00509
    5.1.3.18
      RC00403
      RC01780
    5.1.3.19
      RC01080
    5.1.3.20
      RC01291
    5.1.3.21
      RC00563
    5.1.3.22
      RC00540
    5.1.3.23
      RC00290
    5.1.3.24
      RC02659
      RC03559
    5.1.3.25
      RC00289
    5.1.3.26
      RC00289
    5.1.3.27
      RC01519
    5.1.3.28
      RC00290
    5.1.3.29
      RC00563
    5.1.3.30
      RC03283
    5.1.3.31
      RC03111
      RC03283
    5.1.3.32
      RC00563
    5.1.3.33
      RC01519
    5.1.3.34
      RC00289
    5.1.3.35
      RC01519
    5.1.3.37
      RC00509
    5.1.3.38
      RC03416
    5.1.3.40
      RC00289
    5.1.3.41
      RC00540
    5.1.3.42
      RC00289
    5.1.3.43
      RC00563
    5.1.3.45
      RC00289
    5.1.3.-
      RC00289
      RC00290
      RC00509
      RC01518
      RC01531
      RC01780
      RC02359
  5.1.99 Acting on other compounds
    5.1.99.1
      RC00780
      RC02739
    5.1.99.2
      RC00886
    5.1.99.3
      RC01027
    5.1.99.4
      RC01206
      RC02345
    5.1.99.5
      RC02614
    5.1.99.6
      RC03105
    5.1.99.7
      RC01479
    5.1.99.8
      RC01479
  5.1.- Racemases and epimerases
    5.1.-.-
      RC01645
      RC03574
5.2 cis-trans-Isomerases
  5.2.1 cis-trans Isomerases (only sub-subclass identified to date)
    5.2.1.1
      RC00448
    5.2.1.2
      RC00867
    5.2.1.4
      RC00867
    5.2.1.5
      RC00968
    5.2.1.6
      RC01175
    5.2.1.8
      RC01113
    5.2.1.9
      RC00894
    5.2.1.10
      RC01180
    5.2.1.12
      RC02636
    5.2.1.13
      RC01960
    5.2.1.14
      RC01640
    5.2.1.-
      RC01196
      RC01894
5.3 Intramolecular oxidoreductases
  5.3.1 Interconverting aldoses and ketoses, and related compounds
    5.3.1.1
      RC00423
    5.3.1.3
      RC00434
      RC00516
    5.3.1.4
      RC00516
    5.3.1.5
      RC00376
      RC00516
    5.3.1.6
      RC00376
      RC00434
    5.3.1.7
      RC00376
    5.3.1.8
      RC00376
    5.3.1.9
      RC00376
      RC00563
    5.3.1.12
      RC00376
    5.3.1.13
      RC00541
    5.3.1.14
      RC00434
    5.3.1.15
      RC00516
    5.3.1.16
      RC00945
    5.3.1.17
      RC00541
    5.3.1.20
      RC00442
    5.3.1.21
      RC01092
    5.3.1.22
      RC00511
    5.3.1.23
      RC01151
    5.3.1.24
      RC00945
    5.3.1.25
      RC00434
    5.3.1.26
      RC00376
    5.3.1.27
      RC00377
    5.3.1.28
      RC00434
    5.3.1.29
      RC01151
    5.3.1.30
      RC00541
    5.3.1.31
      RC00289
      RC00376
    5.3.1.32
      RC03310
    5.3.1.33
      RC03417
    5.3.1.34
      RC00541
    5.3.1.35
      RC03487
    5.3.1.37
      RC00541
    5.3.1.-
      RC00376
      RC00516
  5.3.2 Interconverting keto- and enol-groups
    5.3.2.1
      RC00507
    5.3.2.2
      RC01564
    5.3.2.3
      RC01513
    5.3.2.4
      RC01513
    5.3.2.5
      RC02421
    5.3.2.6
      RC01040
      RC01355
    5.3.2.7
      RC02615
    5.3.2.8
      RC02426
  5.3.3 Transposing C=C bonds
    5.3.3.1
      RC00146
      RC00762
    5.3.3.2
      RC00455
    5.3.3.3
      RC01857
    5.3.3.4
      RC01109
    5.3.3.5
      RC00911
    5.3.3.6
      RC00844
    5.3.3.7
      RC00668
    5.3.3.8
      RC01078
    5.3.3.9
      RC01177
    5.3.3.10
      RC01141
      RC01162
    5.3.3.11
      RC00996
    5.3.3.12
      RC00971
    5.3.3.13
      RC01529
    5.3.3.14
      RC01078
    5.3.3.17
      RC02616
    5.3.3.18
      RC02689
    5.3.3.19
      RC03339
    5.3.3.24
      RC01272
    5.3.3.-
      RC01085
      RC02102
      RC02503
      RC03405
  5.3.99 Other intramolecular oxidoreductases
    5.3.99.2
      RC00672
    5.3.99.3
      RC00672
    5.3.99.4
      RC00673
    5.3.99.5
      RC00674
    5.3.99.6
      RC00922
    5.3.99.7
      RC00758
    5.3.99.8
      RC02020
      RC02021
    5.3.99.9
      RC01639
    5.3.99.10
      RC02766
    5.3.99.11
      RC01513
    5.3.99.-
      RC03084
5.4 Intramolecular transferases
  5.4.1 Transferring acyl groups
    5.4.1.1
      RC01934
    5.4.1.3
      RC02480
    5.4.1.4
      RC03286
  5.4.2 Phosphotransferases (phosphomutases)
    5.4.2.2
      RC00408
    5.4.2.3
      RC00408
    5.4.2.4
      RC00579
    5.4.2.5
      RC00408
    5.4.2.6
      RC00408
    5.4.2.7
      RC00408
    5.4.2.8
      RC00408
    5.4.2.9
      RC02792
    5.4.2.10
      RC00408
    5.4.2.11
      RC00428
      RC00536
    5.4.2.12
      RC00536
    5.4.2.13
      RC00408
  5.4.3 Transferring amino groups
    5.4.3.2
      RC00303
    5.4.3.3
      RC00719
    5.4.3.5
      RC00719
    5.4.3.6
      RC00366
    5.4.3.7
      RC00449
    5.4.3.8
      RC00677
    5.4.3.9
      RC00303
    5.4.3.10
      RC00366
    5.4.3.11
      RC00366
    5.4.3.-
      RC00366
  5.4.4 Transferring hydroxy groups
    5.4.4.1
      RC01754
    5.4.4.2
      RC00588
    5.4.4.3
      RC01754
    5.4.4.4
      RC02837
    5.4.4.5
      RC02707
    5.4.4.6
      RC01737
    5.4.4.7
      RC01723
      RC01724
    5.4.4.8
      RC02837
    5.4.4.-
      RC02341
  5.4.99 Transferring other groups
    5.4.99.1
      RC01221
    5.4.99.2
      RC00395
    5.4.99.3
      RC00837
      RC01726
    5.4.99.4
      RC01024
    5.4.99.5
      RC03116
    5.4.99.7
      RC00874
    5.4.99.8
      RC01582
    5.4.99.9
      RC00317
      RC02396
    5.4.99.11
      RC00385
    5.4.99.12
      RC00830
    5.4.99.13
      RC00464
    5.4.99.14
      RC01169
    5.4.99.16
      RC01816
    5.4.99.17
      RC01851
    5.4.99.18
      RC01947
    5.4.99.30
      RC02396
    5.4.99.31
      RC02618
    5.4.99.32
      RC02604
    5.4.99.33
      RC02603
    5.4.99.34
      RC02619
    5.4.99.35
      RC02632
    5.4.99.36
      RC02620
    5.4.99.37
      RC02621
    5.4.99.38
      RC02622
    5.4.99.39
      RC01863
    5.4.99.40
      RC01862
    5.4.99.41
      RC01864
    5.4.99.46
      RC02708
    5.4.99.47
      RC02709
    5.4.99.48
      RC02710
    5.4.99.49
      RC02714
    5.4.99.50
      RC02715
    5.4.99.51
      RC02716
    5.4.99.52
      RC02717
    5.4.99.53
      RC02718
    5.4.99.54
      RC02719
    5.4.99.55
      RC02720
    5.4.99.56
      RC02721
    5.4.99.57
      RC02722
    5.4.99.58
      RC02995
    5.4.99.59
      RC00317
    5.4.99.60
      RC01980
    5.4.99.61
      RC01292
    5.4.99.62
      RC02247
    5.4.99.63
      RC02835
    5.4.99.64
      RC03418
    5.4.99.-
      RC01754
5.5 Intramolecular lyases
  5.5.1 Intramolecular lyases (only sub-subclass identified to date)
    5.5.1.1
      RC00903
      RC01038
      RC01108
      RC01321
      RC01356
    5.5.1.2
      RC00902
    5.5.1.3
      RC01090
    5.5.1.4
      RC01804
    5.5.1.5
      RC00903
    5.5.1.6
      RC00718
    5.5.1.7
      RC01108
      RC01357
      RC01358
      RC01687
      RC02117
      RC02448
      RC02464
      RC02465
    5.5.1.8
      RC00636
    5.5.1.9
      RC00994
    5.5.1.10
      RC01056
    5.5.1.11
      RC01108
      RC01357
    5.5.1.12
      RC00642
    5.5.1.13
      RC00642
    5.5.1.14
      RC00642
    5.5.1.15
      RC02623
    5.5.1.16
      RC02624
    5.5.1.17
      RC02588
    5.5.1.18
      RC01612
    5.5.1.19
      RC01004
      RC01964
    5.5.1.20
      RC02695
    5.5.1.22
      RC00636
    5.5.1.23
      RC01671
      RC02684
    5.5.1.24
      RC01911
    5.5.1.25
      RC03302
    5.5.1.26
      RC01671
    5.5.1.27
      RC03287
    5.5.1.-
      RC00692
      RC01359
      RC01858
      RC02503
5.99 Other isomerases
  5.99.1 Sole sub-subclass for isomerases that do not belong in the other subclasses
    5.99.1.1
      RC01049
    5.99.1.4
      RC03084

[6. Ligase reactions]
6.1 Forming carbon-oxygen bonds
  6.1.1 Ligases forming aminoacyl-tRNA and related compounds
    6.1.1.1
      RC00055
      RC00523
    6.1.1.2
      RC00055
      RC00523
    6.1.1.3
      RC00055
      RC00523
    6.1.1.4
      RC00055
      RC00523
    6.1.1.5
      RC00055
      RC00523
    6.1.1.6
      RC00055
      RC00523
    6.1.1.7
      RC00055
      RC00523
    6.1.1.9
      RC00055
      RC00523
    6.1.1.10
      RC00055
      RC00523
    6.1.1.11
      RC00055
      RC00523
    6.1.1.12
      RC00055
      RC00523
    6.1.1.13
      RC00037
      RC00094
    6.1.1.14
      RC00055
      RC00523
    6.1.1.15
      RC00055
      RC00523
    6.1.1.16
      RC00055
      RC00523
    6.1.1.17
      RC00055
      RC00523
    6.1.1.18
      RC00055
      RC00523
    6.1.1.19
      RC00055
      RC00523
    6.1.1.20
      RC00055
      RC00523
    6.1.1.21
      RC00055
      RC00523
    6.1.1.22
      RC00055
      RC00523
    6.1.1.23
      RC00055
      RC00523
    6.1.1.24
      RC00055
      RC00523
    6.1.1.26
      RC00055
      RC00523
    6.1.1.27
      RC00055
      RC00523
  6.1.2 acid-alcohol ligases (ester synthases)
    6.1.2.1
      RC00037
      RC00094
    6.1.2.2
      RC00041
      RC00070
6.2 Forming carbon-sulfur bonds
  6.2.1 Acid-thiol ligases
    6.2.1.1
      RC00004
      RC00012
      RC00014
      RC00043
      RC00070
      RC02746
      RC02816
    6.2.1.2
      RC00004
      RC00014
    6.2.1.3
      RC00004
      RC00014
    6.2.1.4
      RC00004
      RC00014
    6.2.1.5
      RC00004
      RC00014
    6.2.1.6
      RC00004
      RC00014
    6.2.1.7
      RC00004
      RC00014
      RC00137
    6.2.1.8
      RC00004
      RC00179
    6.2.1.9
      RC00004
      RC00014
    6.2.1.10
      RC00004
      RC00281
    6.2.1.11
      RC00004
      RC00014
      RC00043
      RC00070
      RC02816
    6.2.1.12
      RC00004
      RC00131
    6.2.1.13
      RC00004
      RC00012
      RC00014
    6.2.1.14
      RC00004
      RC00014
    6.2.1.15
      RC00004
      RC00014
    6.2.1.16
      RC00004
      RC00014
    6.2.1.17
      RC00004
      RC00014
      RC00043
      RC00070
      RC02816
    6.2.1.18
      RC00004
      RC00014
    6.2.1.19
      RC00004
      RC00014
    6.2.1.20
      RC00014
      RC00039
    6.2.1.22
      RC00012
      RC00039
    6.2.1.23
      RC00004
      RC00014
    6.2.1.24
      RC00004
      RC00014
    6.2.1.25
      RC00004
      RC00174
    6.2.1.26
      RC00004
      RC00014
    6.2.1.27
      RC00004
      RC00174
    6.2.1.28
      RC00004
      RC00137
    6.2.1.30
      RC00004
      RC00014
    6.2.1.31
      RC00004
      RC00174
    6.2.1.32
      RC00004
      RC00174
    6.2.1.33
      RC00004
      RC00174
    6.2.1.34
      RC00004
      RC00131
    6.2.1.35
      RC00012
      RC00039
    6.2.1.36
      RC00004
      RC00014
    6.2.1.37
      RC00004
      RC00174
    6.2.1.38
      RC00004
      RC00014
    6.2.1.39
      RC00014
      RC00039
      RC00090
      RC00096
    6.2.1.40
      RC00004
      RC00014
    6.2.1.41
      RC00004
      RC00014
    6.2.1.42
      RC00004
      RC00137
    6.2.1.43
      RC00004
      RC00174
    6.2.1.44
      RC00004
      RC00014
    6.2.1.46
      RC00039
      RC00137
    6.2.1.47
      RC00014
      RC00039
    6.2.1.48
      RC00004
      RC00014
    6.2.1.51
      RC00014
      RC00039
      RC00043
      RC00070
    6.2.1.52
      RC00004
      RC01438
    6.2.1.53
      RC00039
      RC00043
      RC01438
    6.2.1.56
      RC00004
      RC00014
    6.2.1.71
      RC00043
    6.2.1.76
      RC00004
      RC00014
    6.2.1.-
      RC00004
      RC00014
      RC00039
      RC00137
      RC00174
      RC00280
      RC00978
      RC01438
6.3 Forming carbon-nitrogen bonds
  6.3.1 Acid-D-ammonia (or amine) ligases (amide synthases)
    6.3.1.1
      RC00010
    6.3.1.2
      RC00010
      RC02798
    6.3.1.4
      RC00010
    6.3.1.5
      RC00100
    6.3.1.6
      RC00090
      RC00096
    6.3.1.7
      RC00222
    6.3.1.8
      RC00090
      RC00096
    6.3.1.9
      RC00090
      RC00096
    6.3.1.10
      RC00090
      RC00096
    6.3.1.11
      RC00090
      RC00096
    6.3.1.13
      RC00141
      RC00166
    6.3.1.14
      RC00358
    6.3.1.15
      RC00162
      RC00416
    6.3.1.17
      RC00064
      RC03233
    6.3.1.18
      RC00090
      RC00416
    6.3.1.19
      RC00090
      RC00096
    6.3.1.20
      RC00043
      RC00070
      RC00090
      RC00992
      RC02896
    6.3.1.21
      RC00197
      RC00323
  6.3.2 Acid-D-amino-acid ligases (peptide synthases)
    6.3.2.1
      RC00096
      RC00141
    6.3.2.2
      RC00064
      RC00090
    6.3.2.3
      RC00096
      RC00141
    6.3.2.4
      RC00064
      RC00141
    6.3.2.5
      RC00064
      RC00090
    6.3.2.6
      RC00064
      RC00162
    6.3.2.7
      RC00064
      RC00090
    6.3.2.8
      RC00064
      RC00141
    6.3.2.9
      RC00064
      RC00141
    6.3.2.10
      RC00064
      RC00141
    6.3.2.11
      RC00064
      RC00090
    6.3.2.12
      RC00064
      RC00090
      RC00162
    6.3.2.13
      RC00064
      RC00090
    6.3.2.14
      RC00162
      RC03046
    6.3.2.16
      RC00064
      RC00141
    6.3.2.17
      RC00064
      RC00090
      RC00162
    6.3.2.18
      RC00090
      RC00096
    6.3.2.20
      RC00090
      RC00096
    6.3.2.23
      RC00096
      RC00141
    6.3.2.24
      RC00064
      RC00141
    6.3.2.25
      RC00064
      RC00141
    6.3.2.26
      RC00090
      RC01227
      RC01228
    6.3.2.29
      RC00064
      RC00141
    6.3.2.30
      RC00064
      RC00090
    6.3.2.31
      RC00064
      RC00141
    6.3.2.32
      RC00064
      RC00090
    6.3.2.33
      RC00064
      RC00141
    6.3.2.34
      RC00064
      RC00090
    6.3.2.35
      RC00064
      RC00141
    6.3.2.36
      RC00096
      RC00141
    6.3.2.37
      RC00090
      RC00096
    6.3.2.38
      RC00064
      RC00090
    6.3.2.39
      RC00064
      RC00090
    6.3.2.40
      RC00003
      RC03165
      RC03166
    6.3.2.41
      RC00064
      RC00141
    6.3.2.42
      RC00064
      RC00141
      RC01227
    6.3.2.43
      RC00064
      RC00090
    6.3.2.44
      RC00096
      RC00141
    6.3.2.45
      RC00064
      RC00141
    6.3.2.46
      RC00096
      RC00957
    6.3.2.47
      RC00064
      RC00141
    6.3.2.48
      RC00064
      RC00141
    6.3.2.49
      RC00064
      RC00141
    6.3.2.51
      RC00064
      RC00090
    6.3.2.52
      RC00064
      RC00090
    6.3.2.53
      RC00064
      RC00141
    6.3.2.54
      RC00090
      RC00096
    6.3.2.57
      RC00064
      RC00090
    6.3.2.58
      RC00090
      RC00096
    6.3.2.59
      RC00096
      RC00141
    6.3.2.60
      RC00064
      RC00090
    6.3.2.65
      RC00090
      RC00166
    6.3.2.-
      RC00064
      RC00090
      RC00141
  6.3.3 Cyclo-ligases
    6.3.3.1
      RC01100
    6.3.3.2
      RC00183
    6.3.3.3
      RC00868
    6.3.3.4
      RC01389
    6.3.3.5
      RC03170
    6.3.3.6
      RC03195
  6.3.4 Other carbon-nitrogen ligases
    6.3.4.2
      RC00010
      RC00074
      RC02798
    6.3.4.3
      RC00026
      RC00111
    6.3.4.4
      RC00458
      RC00459
    6.3.4.5
      RC00380
      RC00629
    6.3.4.6
      RC00378
    6.3.4.7
      RC00431
    6.3.4.8
      RC01067
    6.3.4.9
      RC00043
      RC00070
      RC00090
      RC00096
      RC02896
    6.3.4.10
      RC00043
      RC00070
      RC00090
      RC00096
      RC02896
    6.3.4.11
      RC00043
      RC00070
      RC00090
      RC00096
      RC02896
    6.3.4.12
      RC00090
      RC00555
    6.3.4.13
      RC00090
      RC00166
    6.3.4.14
      RC00253
    6.3.4.15
      RC00043
      RC00070
      RC00090
      RC00096
      RC02896
    6.3.4.16
      RC00002
      RC02804
    6.3.4.17
      RC00026
      RC00111
    6.3.4.18
      RC01927
    6.3.4.19
      RC02633
      RC02634
    6.3.4.20
      RC00959
    6.3.4.21
      RC00033
    6.3.4.22
      RC01421
      RC03167
    6.3.4.23
      RC00263
      RC00323
    6.3.4.24
      RC00090
      RC00096
  6.3.5 Carbon-nitrogen ligases with glutamine as amido-N-donor
    6.3.5.1
      RC00010
      RC00100
    6.3.5.2
      RC00010
      RC00204
      RC02798
    6.3.5.3
      RC00010
      RC01160
    6.3.5.4
      RC00010
      RC02798
    6.3.5.5
      RC00002
      RC00010
      RC00043
      RC02750
      RC02798
      RC03314
    6.3.5.6
      RC00010
    6.3.5.7
      RC00010
    6.3.5.9
      RC00010
      RC01301
    6.3.5.10
      RC00010
      RC01302
    6.3.5.11
      RC00010
      RC01301
    6.3.5.12
      RC01301
    6.3.5.13
      RC00010
      RC00043
      RC00358
      RC02798
    6.3.5.-
      RC00010
      RC00358
      RC00950
      RC02596
6.4 Forming carbon-carbon bonds
  6.4.1 Ligases that form carbon-carbon bonds (only sub-subclass identified to date)
    6.4.1.1
      RC00040
      RC00367
    6.4.1.2
      RC00040
      RC00367
    6.4.1.3
      RC00097
      RC00609
      RC00626
    6.4.1.4
      RC00367
      RC00942
    6.4.1.5
      RC00367
      RC00942
    6.4.1.6
      RC00040
      RC00367
    6.4.1.7
      RC00626
    6.4.1.8
      RC00040
    6.4.1.-
      RC00626
6.5 Forming phosphoric-ester bonds
  6.5.1 Ligases that form phosphoric-ester bonds (only sub-subclass identified to date)
    6.5.1.1
      RC00005
    6.5.1.2
      RC00005
    6.5.1.3
      RC00296
    6.5.1.4
      RC00296
    6.5.1.5
      RC00296
    6.5.1.6
      RC00005
    6.5.1.7
      RC00005
    6.5.1.9
      RC00900
6.6 Forming nitrogen-metal bonds
  6.6.1 Forming coordination complexes
    6.6.1.1
      RC01012
    6.6.1.2
      RC02000

[7. Translocase reactions]
7.1 Catalysing the translocation of protons
  7.1.1 Linked to oxidoreductase reactions
    7.1.1.1
      RC00001
    7.1.1.2
      RC00061
    7.1.1.3
      RC00061
    7.1.1.4
      RC00819
    7.1.1.5
      RC00819
    7.1.1.6
      RC01002
    7.1.1.7
      RC00061
    7.1.1.8
      RC00061
    7.1.1.9
      RC00016
  7.1.2 Linked to the hydrolysis of a nucleoside triphosphate
    7.1.2.2
      RC00002
7.2 Catalysing the translocation of inorganic cations
  7.2.1 Linked to oxidoreductase reactions
    7.2.1.4
      RC00035
      RC00113
      RC02892
  7.2.4 Linked to decarboxylation
    7.2.4.1
      RC00253
    7.2.4.2
      RC00040
    7.2.4.5
      RC00832
7.3 Catalysing the translocation of inorganic anions and their chelates
  7.3.2 Linked to the hydrolysis of a nucleoside triphosphate
    7.3.2.6
      RC00002
